Relations of Homo sapiens ANAPC10 in Comparative Toxicogenomics Database, through Pathway Commons
Gene-to-gene relations here were derived automatically, often by joining two papers through a shared chemical. They need not mean that one gene acts on the other.

ANAPC10 has its expression controlled by INS [PMID 28628672]; PPARA [PMID 19710929].
ANAPC10 is affected by (-)-epigallocatechin 3-gallate [PMID 22079256]; 2-methylcholine [PMID 21179406]; 3-isobutyl-1-methyl-7H-xanthine [PMID 28628672]; Copper [PMID 30911355]; N(alpha)-methyl-L-tryptophan [PMID 31054353]; Rosiglitazone [PMID 17639046]; all-trans-retinoic acid [PMID 21934132, 33167477]; aristolochic acid A [PMID 33212167]; benzo[a]pyrene diol epoxide I [PMID 19150397]; bisphenol A [PMID 28628672]; chelator [PMID 30911355]; cyclosporin A [PMID 25562108]; dexamethasone [PMID 28628672]; dicrotophos [PMID 28302478]; indometacin [PMID 28628672]; leflunomide [PMID 28988120]; methyl methanesulfonate [PMID 23649840]; methylmercury chloride [PMID 27188386, 28001369]; paracetamol [PMID 26690555]; phenobarbital [PMID 19159669]; pirinixic acid [PMID 19710929]; potassium chromate [PMID 22079256]; quercetin [PMID 21632981]; sunitinib [PMID 31533062]; valproic acid [PMID 23179753, 25979313].